# RPS6KA1
Type: protein
Organism: Homo sapiens
Identifier: Q15418
Protein name: Ribosomal protein S6 kinase alpha-1

Curated causal relations that act on it:
- TP53 (Cellular tumor antigen p53) up-regulates RPS6KA1 (indirect).
  Evidence (PMID 15073170; Homo sapiens): Rather, p53 expression stimulates the serine/threonine kinase ribosomal s6 kinase 1 (rsk1), which in turn phosphorylates the p65 subunit of nf-kb.
- ERK1/2 (protein family: MAPK3, MAPK1) up-regulates the activity of RPS6KA1 by phosphorylation at Thr573 (AENGLLMtPCYTANF), Ser732 (RRVRKLPsTTL), Ser221 (DHEKKAYsFCGTVEY), Thr359 (DTEFTSRtPKDSPGI), Ser363 (TSRTPKDsPGIPPSA), Ser380 (HQLFRGFsFVATGLM).
  Evidence (PMID 9430688; Chlorocebus aethiops, COS cell): Several lines of evidence indicate that the mapkap-k1 isoforms are also activated by mapks in vivo via the ras-dependent protein kinase cascade that is triggered by growth factors or tumor-promoting phorbol esters, such as phorbol 12-myristate 13-acetate (pma). here we identify six sites in mapkap-k1a that become phosphorylated in transfected cos-1 cells. The inactive form of mapkap-k1a in unstimulated cells is partially phosphorylated at ser222 and ser733. Stimulation with phorbol 12-myristate 13-acetate induces the phosphorylation of thr360, ser364, thr574, and ser381 and increases the phosphorylation of ser222 and ser733.
- Gbeta (protein family: GNB5, GNB3, GNB1, GNB2, GNB4) up-regulates the activity of RPS6KA1 by phosphorylation.
  Evidence (PMID 8387505; Mus musculus, neuron; inferred from 70% family members): The pp90rsk phosphothreonine content paralleled the ERK1 activity more closely than the phosphoserine level. These results provide compelling evidence that in fibroblasts and PC12 cells ERK1 plays a direct role in the phosphorylation of pp90rsk and that pp90rsk represents a physiologically relevant substrate of extracellular-regulated kinases
- MAPK1 (Mitogen-activated protein kinase 1) up-regulates the activity of RPS6KA1 by phosphorylation at Ser380 (HQLFRGFsFVATGLM), Ser732 (RRVRKLPsTTL), Thr573 (AENGLLMtPCYTANF), Thr359 (DTEFTSRtPKDSPGI), Ser221 (DHEKKAYsFCGTVEY), Ser363 (TSRTPKDsPGIPPSA).
  Evidence (PMID 9430688; Chlorocebus aethiops, COS cell): Several lines of evidence indicate that the mapkap-k1 isoforms are also activated by mapks in vivo via the ras-dependent protein kinase cascade that is triggered by growth factors or tumor-promoting phorbol esters, such as phorbol 12-myristate 13-acetate (pma). here we identify six sites in mapkap-k1a that become phosphorylated in transfected cos-1 cells. The inactive form of mapkap-k1a in unstimulated cells is partially phosphorylated at ser222 and ser733. Stimulation with phorbol 12-myristate 13-acetate induces the phosphorylation of thr360, ser364, thr574, and ser381 and increases the phosphorylation of ser222 and ser733.
  Evidence (PMID 9687510; Homo sapiens, HeLa cell): Thus, MAPK1/ERK1 and MAPK2/ERK2 activate three closely related protein kinases known as MAPK_activated protein kinases_1a, _1b and _1c (MAPKAP_K1a/b/c; also known as RSK1/2/3)
  Evidence (PMID 12832467; Homo sapiens): Efficient rsk activation by erk requires its interaction through a docking site located near the c terminus of rsk
- MAPK3 (Mitogen-activated protein kinase 3) up-regulates the activity of RPS6KA1 by phosphorylation at Ser363 (TSRTPKDsPGIPPSA), Ser380 (HQLFRGFsFVATGLM), Thr573 (AENGLLMtPCYTANF), Ser221 (DHEKKAYsFCGTVEY), Thr359 (DTEFTSRtPKDSPGI), Ser732 (RRVRKLPsTTL).
  Evidence (PMID 9430688; Chlorocebus aethiops, COS-1 cell): Several lines of evidence indicate that the mapkap-k1 isoforms are also activated by mapks in vivo via the ras-dependent protein kinase cascade that is triggered by growth factors or tumor-promoting phorbol esters, such as phorbol 12-myristate 13-acetate (pma). here we identify six sites in mapkap-k1a that become phosphorylated in transfected cos-1 cells. The inactive form of mapkap-k1a in unstimulated cells is partially phosphorylated at ser222 and ser733. Stimulation with phorbol 12-myristate 13-acetate induces the phosphorylation of thr360, ser364, thr574, and ser381 and increases the phosphorylation of ser222 and ser733.
  Evidence (PMID 8387505; Mus musculus): The pp90rsk phosphothreonine content paralleled the ERK1 activity more closely than the phosphoserine level. These results provide compelling evidence that in fibroblasts and PC12 cells ERK1 plays a direct role in the phosphorylation of pp90rsk and that pp90rsk represents a physiologically relevant substrate of extracellular-regulated kinases
  Evidence (PMID 12832467; Homo sapiens): Phosphorylation of p90 ribosomal S6 kinase (RSK) regulates extracellular signal-regulated kinase docking and RSK activity.Erk-activates the rsk family of serine/threonine kinases,rsk1, rsk2, and rsk3.
- PDPK1 (3-phosphoinositide-dependent protein kinase 1) up-regulates the activity of RPS6KA1 by phosphorylation at Ser221 (DHEKKAYsFCGTVEY).
  Evidence (PMID 10480933; Chlorocebus aethiops, COS-7 cell): Full-length RSK1, RSK2, and RSK3 Are Activated when Coexpressed with PDK1 in COS7 Cells. Ser221 phosphorylation is increased 2–3-fold during ERK-mediated activation of RSK1 in COS1 cells
- RPS6KA1 (Ribosomal protein S6 kinase alpha-1) up-regulates the activity of RPS6KA1 by phosphorylation at Ser221 (DHEKKAYsFCGTVEY).
  Evidence (PMID 20048145; Homo sapiens, HEK-293 cell): Herein, we demonstrate that the n-terminal kinase domain (ntk) of rsk1 is necessary for interactions with pkarialpha. Substitution of the activation loop phosphorylation site (ser-221) in the ntk with the negatively charged asp residue abrogated the association between rsk1 and pkarialpha.
- LTN1 (E3 ubiquitin-protein ligase listerin) down-regulates the activity of RPS6KA1 by ubiquitination.
  Evidence (PMID 29540532; Homo sapiens): Ltn1 ubiquitylation of RSK1, RSK2, and TWY3 could either result in degradation or impart a regulatory function on target proteins distinct from degradation.